Kinetic measurements of one enzymatic reaction
Aeropyrum pernix: cysteine synthase (EC 2.5.1.47), cysO (Q9YBL2). Source: A novel O-phospho-L-serine sulfhydrylation reaction catalyzed by O-acetylserine sulfhydrylase from Aeropyrum pernix K1 (PMID 12965218).
  - forward direction; rate law Ping Pong Bi Bi; recombinant; pH 6.7, 60 °C; kcat 153 s^-1, Km(O-Acetyl-L-serine) 0.021 M, Km(Hydrogen sulfide) 0.00025 M, concentration(Hydrogen sulfide) 0.0002 to 0.0012 M, concentration(unknown compound) 0.00081 mg/ml, concentration(O-Acetyl-L-serine) 0.014 to 0.06 M
Arabidopsis thaliana: cysteine synthase (EC 2.5.1.47), DES1 (F4K5T2). Source: An O-acetylserine(thiol)lyase homolog with L-cysteine desulfhydrase activity regulates cysteine homeostasis in Arabidopsis (PMID 19955263).
  - forward direction; cofactor Pyridoxal phosphate; recombinant; pH 7.5, 50 °C; concentration(Hydrogen sulfide) 1e-05 to 0.001 M, concentration(O-Acetyl-L-serine) 5e-05 to 0.012 M, Km(Hydrogen sulfide) 0.00025 ± 1e-05 M, Vmax 3e-05 ± 6.667e-07 mol s^-1 g^-1, kcat/Km(O-Acetyl-L-serine) 98.33 M^-1 s^-1, Km(O-Acetyl-L-serine) 0.0052 ± 0.0006 M
Bacillus subtilis: cysteine synthase (EC 2.5.1.47). Source: Conversion of methionine to cysteine in Bacillus subtilis and its regulation (PMID 17056751).
  - forward direction; cofactor Pyridoxal phosphate
Bacillus subtilis: cysteine synthase (EC 2.5.1.47), mccA (O05393). Source: Conversion of methionine to cysteine in Bacillus subtilis and its regulation (PMID 17056751).
  - forward direction; cofactor Pyridoxal phosphate
Bacillus subtilis: cysteine synthase (EC 2.5.1.47), cysK (P37887). Source: Conversion of methionine to cysteine in Bacillus subtilis and its regulation (PMID 17056751).
  - forward direction; cofactor Pyridoxal phosphate
Caenorhabditis elegans: cysteine synthase (EC 2.5.1.47), cysl-3 (O01592). Source: Biochemical properties of nematode O-acetylserine(thiol)lyase paralogs imply their distinct roles in hydrogen sulfide homeostasis (PMID 24100226).
  - forward direction; cofactor Pyridoxal phosphate; rate law Hill Cooperativity; recombinant; pH 7.5, 25 °C; kcat/S_half(O-Acetyl-L-serine) 1.56e+04 M^-1 s^-1, concentration(Hydrogen sulfide) 0.01 M, concentration(unknown compound) 0.001 mg/ml, kcat 42.2 ± 0.8 s^-1, S_half(O-Acetyl-L-serine) 0.0027 ± 0.0003 M, Hill coefficient(O-Acetyl-L-serine) 1.7 ± 0.3, concentration(O-Acetyl-L-serine) 0.001 to 0.01 M, concentration(Pyridoxal phosphate) 0.001 M
  - forward direction; cofactor Pyridoxal phosphate; rate law Michaelis-Menten; recombinant; pH 7.5, 25 °C; kcat/Km(Hydrogen sulfide) 2.64e+04 M^-1 s^-1, Hill coefficient(Hydrogen sulfide) 1 ± 0.2, concentration(unknown compound) 0.001 mg/ml, concentration(Hydrogen sulfide) 0.001 to 0.01 M, Km(Hydrogen sulfide) 0.0016 ± 0.0003 M, concentration(O-Acetyl-L-serine) 0.01 M, kcat 42.2 ± 0.8 s^-1, concentration(Pyridoxal phosphate) 0.001 M
  - forward direction; cofactor Pyridoxal phosphate; recombinant; pH 7.5, 25 °C; concentration(O-Acetyl-L-serine) 0.001 to 0.02 M, Hill coefficient(O-Acetyl-L-serine) 4.6 ± 0.2, Kd(O-Acetyl-L-serine) 0.000813 ± 1e-05 M, concentration(unknown compound) 0.0005 mg/ml
Caenorhabditis elegans: cysteine synthase (EC 2.5.1.47), cysl-2 (O45679). Source: Biochemical properties of nematode O-acetylserine(thiol)lyase paralogs imply their distinct roles in hydrogen sulfide homeostasis (PMID 24100226).
  - forward direction; cofactor Pyridoxal phosphate; rate law Hill Cooperativity; recombinant; pH 7.5, 25 °C; concentration(Hydrogen sulfide) 0.01 M, kcat/S_half(O-Acetyl-L-serine) 6700 M^-1 s^-1, concentration(unknown compound) 0.001 mg/ml, Hill coefficient(O-Acetyl-L-serine) 2.1 ± 0.5, S_half(O-Acetyl-L-serine) 0.0019 ± 0.0003 M, kcat 12.8 ± 0.5 s^-1, concentration(Pyridoxal phosphate) 0.001 M, concentration(O-Acetyl-L-serine) 0.001 to 0.01 M
  - forward direction; cofactor Pyridoxal phosphate; rate law Michaelis-Menten; recombinant; pH 7.5, 25 °C; Km(Hydrogen sulfide) 0.0014 ± 0.001 M, concentration(Pyridoxal phosphate) 0.001 M, Hill coefficient(Hydrogen sulfide) 0.6 ± 0.2, concentration(Hydrogen sulfide) 0.001 to 0.01 M, kcat 12.8 ± 0.5 s^-1, concentration(O-Acetyl-L-serine) 0.01 M, kcat/Km(Hydrogen sulfide) 9100 M^-1 s^-1, concentration(unknown compound) 0.001 mg/ml
  - forward direction; cofactor Pyridoxal phosphate; recombinant; pH 7.5, 25 °C; Kd(O-Acetyl-L-serine) 0.000102 ± 1.9e-05 M, concentration(unknown compound) 0.0005 mg/ml, Hill coefficient(O-Acetyl-L-serine) 1.1 ± 0.2, concentration(O-Acetyl-L-serine) 0 to 0.02 M
Caenorhabditis elegans: cysteine synthase (EC 2.5.1.47), cysl-1 (Q93244). Source: Biochemical properties of nematode O-acetylserine(thiol)lyase paralogs imply their distinct roles in hydrogen sulfide homeostasis (PMID 24100226).
  - forward direction; cofactor Pyridoxal phosphate; rate law Michaelis-Menten; recombinant; pH 7.5, 25 °C; concentration(Hydrogen sulfide) 0.01 M, Km(O-Acetyl-L-serine) 0.001 ± 0.0001 M, kcat 51.1 ± 1 s^-1, concentration(O-Acetyl-L-serine) 0.001 to 0.01 M, concentration(Pyridoxal phosphate) 0.001 M, concentration(unknown compound) 0.001 mg/ml, kcat/Km(O-Acetyl-L-serine) 5.11e+04 M^-1 s^-1, Hill coefficient(O-Acetyl-L-serine) 1.6 ± 0.3
  - forward direction; cofactor Pyridoxal phosphate; rate law Michaelis-Menten; recombinant; pH 7.5, 25 °C; concentration(unknown compound) 0.001 mg/ml, concentration(O-Acetyl-L-serine) 0.01 M, kcat/Km(Hydrogen sulfide) 3.01e+04 M^-1 s^-1, kcat 51.1 ± 1 s^-1, concentration(Pyridoxal phosphate) 0.001 M, Hill coefficient(Hydrogen sulfide) 1.4 ± 0.2, Km(Hydrogen sulfide) 0.0017 ± 0.0002 M, concentration(Hydrogen sulfide) 0.001 to 0.01 M
  - forward direction; cofactor Pyridoxal phosphate; recombinant; pH 7.5, 25 °C; concentration(O-Acetyl-L-serine) 0 to 0.02 M, concentration(Pyridoxal phosphate) 0.001 M, Kd(O-Acetyl-L-serine) 4.5e-05 ± 3e-06 M, concentration(unknown compound) 0.0005 mg/ml, Hill coefficient(O-Acetyl-L-serine) 1.5 ± 0.1
Escherichia coli: cysteine synthase (EC 2.5.1.47), cysK (P0ABK5). Source: Effects of bienzyme complex formation of cysteine synthetase from escherichia coli on some properties and kinetics (PMID 10993149).
  - forward direction; rate law Ping Pong Bi Bi; pH 7.5, 25 °C; Ki(O-Acetyl-L-serine) 0.0071 M, Ki(Hydrogen sulfide) 1.1e-05 M, concentration(O-Acetyl-L-serine) 0.001 to 0.04 M, Ki(Acetate) 0.16 M, Keq 1.76e+04, concentration(Hydrogen sulfide) 4e-06 to 3e-05 M, Km(O-Acetyl-L-serine) 0.0048 M, kcat 2030 s^-1, Km(Hydrogen sulfide) 6e-06 M, Ki(L-Cysteine) 0.0086 M, concentration(unknown compound) 1.5e-10 to 3e-10 M
  - forward direction; rate law Ping Pong Bi Bi; pH 7.5, 25 °C; Ki(L-Cysteine) 0.048 M, concentration(O-Acetyl-L-serine) 0.001 to 0.04 M, Km(Hydrogen sulfide) 1.3e-05 M, Ki(Acetate) 0.34 M, Km(O-Acetyl-L-serine) 0.027 M, concentration(unknown compound) 1.5e-10 to 3e-10 M, Ki(O-Acetyl-L-serine) 0.018 M, Keq 8240, Ki(Hydrogen sulfide) 0.00011 M, concentration(Hydrogen sulfide) 4e-06 to 3e-05 M, kcat 810 s^-1
Escherichia coli: cysteine synthase (EC 2.5.1.47), cysM (P16703), cysK (P0ABK5), cysK (P0ABK6). Source: The Enzymic synthesis of L-Cysteine in Escherichia coli and Salmonella typhimurium (PMID 5332668).
  - forward direction; pH 7.2, 22 °C; concentration(O-Acetyl-L-serine) 0 to 0.12 M, Km(Hydrogen sulfide) 0.018 M, Km(O-Acetyl-L-serine) 0.014 M, concentration(Hydrogen sulfide) 0 to 0.0024 M
Leucaena leucocephala: cysteine synthase (EC 2.5.1.47), Cy-OAS-TL (W5S3I4). Source: An O-acetylserine (thiol) lyase from Leucaena leucocephala is a cysteine synthase but not a mimosine synthase (PMID 24777760).
  - forward direction; cofactor Pyridoxal phosphate; rate law Michaelis-Menten; recombinant; pH 7.5; concentration(Hydrogen sulfide) 0.00025 to 0.004 M, Vmax 2.95e-06 to 3.343e-06 ± 3.32e-07 M s^-1, concentration(O-Acetyl-L-serine) 0.01 M, Km(Hydrogen sulfide) 0.001456 to 0.00185 ± 0.000414 M, concentration(unknown compound) 0.0058 mg/ml
Salmonella typhimurium: cysteine synthase (EC 2.5.1.47).
  - forward direction; rate law Ping Pong Bi Bi with competitive substrate inhibition for both substrates; recombinant; kcat/Km(Hydrogen sulfide) 1.2e+07 ± 1e+06 M^-1 s^-1, Km(Hydrogen sulfide) 1e-05 ± 2e-06 M, kcat 115 ± 12 s^-1, kcat/Km(O-Acetyl-L-serine) 1.3e+05 ± 1e+04 M^-1 s^-1, Km(O-Acetyl-L-serine) 0.0009 ± 0.0001 M
  - forward direction; rate law Ping Pong Bi Bi with competitive substrate inhibition for both substrates; recombinant; Km(O-Acetyl-L-serine) 0.001 ± 0.0006 M, kcat/Km(Hydrogen sulfide) 2.4e+07 ± 1.8e+07 M^-1 s^-1, kcat/Km(O-Acetyl-L-serine) 1.4e+05 ± 7e+04 M^-1 s^-1, Ki(Hydrogen sulfide) 5e-05 ± 3e-05 M, Km(Hydrogen sulfide) 6e-06 ± 3e-06 M, kcat 130 ± 17 s^-1
Salmonella typhimurium: cysteine synthase (EC 2.5.1.47), cysK (P0A1E3). Source: Kinetic mechanisms of the A and B isozymes of O-acetylserine sulfhydrylase from Salmonella typhimurium LT-2 using the natural and alternative reactants (PMID 8518286).
  - forward direction; rate law Noncompetitive product inhibition; recombinant; pH 7, 25 °C; kcat 130 ± 17 s^-1, Ki(L-Cysteine) 0.007 ± 0.002 M, Ki(L-Cysteine) 0.003 ± 0.0006 M, Km(O-Acetyl-L-serine) 0.001 ± 0.0006 M
  - forward direction; rate law Noncompetitive product inhibition; recombinant; pH 7, 25 °C; Ki(L-Cysteine) 0.05 ± 0.01 M, kcat 130 ± 17 s^-1, Ki(L-Cysteine) 0.0075 M, Km(Hydrogen sulfide) 6e-06 ± 3e-06 M
  - forward direction; rate law Noncompetitive product inhibition; recombinant; pH 7, 25 °C; kcat 130 ± 17 s^-1, Km(O-Acetyl-L-serine) 0.001 ± 0.0006 M, Ki(Acetate) 0.006 ± 0.0015 M, Ki(Acetate) 0.013 ± 0.004 M
  - forward direction; rate law Competitive product inhibition; recombinant; pH 7, 25 °C; Km(Hydrogen sulfide) 6e-06 ± 3e-06 M, kcat 130 ± 17 s^-1, Ki(Acetate) 0.039 ± 0.001 M
  - forward direction; inhibited by Thiocyanate; rate law Uncompetitive inhibition; recombinant; pH 7, 25 °C; kcat 130 ± 17 s^-1, Ki(Thiocyanate) 6e-05 ± 1e-05 M, concentration(Hydrogen sulfide) 7e-06 M, Km(O-Acetyl-L-serine) 0.001 ± 0.0006 M
  - forward direction; inhibited by Thiocyanate; rate law Competitive inhibition; recombinant; pH 7, 25 °C; concentration(O-Acetyl-L-serine) 0.01 M, kcat 130 ± 17 s^-1, Km(Hydrogen sulfide) 6e-06 ± 3e-06 M, Ki(Thiocyanate) 5.5e-05 ± 7e-06 M
Salmonella typhimurium: cysteine synthase (EC 2.5.1.47), cysM (P29848). Source: Enzymatic proof for the identity of the S-sulfocysteine synthase and cysteine synthase B of Salmonella typhimurium (PMID 6373737).
  - forward direction; cofactor Pyridoxal phosphate; rate law Sequential; pH 7.2, 30 °C; Km(Hydrogen sulfide) 0.0036 M, concentration(O-Acetyl-L-serine) 0.003 to 0.05 M, Vmax 0.004617 katal g^-1, Km(O-Acetyl-L-serine) 0.0071 M, concentration(Hydrogen sulfide) 0.0005 to 0.002 M
Schizosaccharomyces pombe: cysteine synthase (EC 2.5.1.47), cys11 (O59701). Source: Parallel evolution of non- homologous isofunctional enzymes in methionine biosynthesis (PMID 28581482).
  - forward direction; cofactor Pyridoxal phosphate; recombinant; 25 °C; concentration(unknown compound) 0.002 mg/ml, concentration(Pyridoxal phosphate) 2e-05 M, concentration(Hydrogen sulfide) 0.002 M, kcat/Km(O-Acetyl-L-serine) 4500 M^-1 s^-1, Km(O-Acetyl-L-serine) 0.00033 ± 8e-05 M, kcat 1.5 ± 0.1 s^-1
Spinacia oleracea: cysteine synthase (EC 2.5.1.47), CYSK (P32260). Source: Cysteine synthase (O-acetylserine (thiol) lyase) substrate specificities classify the mitochondrial isoform as a cyanoalanine synthase (PMID 10948226).
  - forward direction; tissue leaf; rate law Hill Cooperativity; pH 8, 26 °C; Km(Hydrogen sulfide) 0.00024 M, Vmax 4.51e-11 mol/s, Hill constant(Hydrogen sulfide) 0.401 ± 0.006, concentration(O-Acetyl-L-serine) 0.005 M, Hill coefficient(Hydrogen sulfide) 0.45 ± 0.009, Km(Hydrogen sulfide) 3.3e-05 M, Vmax 5.82e-11 mol/s, concentration(Hydrogen sulfide) 1.8e-05 to 0.003 M
  - forward direction; tissue leaf; rate law Substrate inhibition; pH 8, 26 °C; Ki(O-Acetyl-L-serine) 0.01956 ± 0.00292 M, Km(O-Acetyl-L-serine) 0.00103 ± 6.5e-05 M, concentration(unknown compound) 0.002 mg/ml, concentration(O-Acetyl-L-serine) 0 to 0.025 M, concentration(Hydrogen sulfide) 0.003 M
Spinacia oleracea: cysteine synthase (EC 2.5.1.47), Q00834. Source: Cysteine synthase (O-acetylserine (thiol) lyase) substrate specificities classify the mitochondrial isoform as a cyanoalanine synthase (PMID 10948226).
  - forward direction; tissue leaf; rate law Hill Cooperativity; pH 8, 26 °C; Km(Hydrogen sulfide) 3.4e-05 M, Hill coefficient(Hydrogen sulfide) 0.315 ± 0.018, concentration(Hydrogen sulfide) 1.8e-05 to 0.003 M, concentration(O-Acetyl-L-serine) 0.005 M, Vmax 4.678e-11 mol/s, Hill constant(Hydrogen sulfide) 0.446 ± 0.011, Km(Hydrogen sulfide) 0.000576 M, Vmax 3.432e-11 mol/s
  - forward direction; tissue leaf; rate law Substrate inhibition; pH 8, 26 °C; concentration(Hydrogen sulfide) 0.003 M, Km(O-Acetyl-L-serine) 0.001355 ± 6.7e-05 M, concentration(unknown compound) 0.002 mg/ml, concentration(O-Acetyl-L-serine) 0 to 0.025 M, Ki(O-Acetyl-L-serine) 0.03525 ± 0.00309 M
Spinacia oleracea: cysteine synthase (EC 2.5.1.47), CYSC (Q43153). Source: Cysteine synthase (O-acetylserine (thiol) lyase) substrate specificities classify the mitochondrial isoform as a cyanoalanine synthase (PMID 10948226).
  - forward direction; tissue leaf; rate law Hill Cooperativity; pH 8, 26 °C; Km(Hydrogen sulfide) 0.000625 M, Hill coefficient(Hydrogen sulfide) 0.428 ± 0.024, Vmax 7.433e-12 mol/s, Vmax 1.275e-11 mol/s, concentration(O-Acetyl-L-serine) 0.005 M, Km(Hydrogen sulfide) 1.9e-05 M, concentration(Hydrogen sulfide) 1.8e-05 to 0.003 M, Hill constant(Hydrogen sulfide) 0.541 ± 0.077
  - forward direction; tissue leaf; rate law Substrate inhibition; pH 8, 26 °C; concentration(unknown compound) 0.06 mg/ml, concentration(O-Acetyl-L-serine) 0 to 0.025 M, Km(O-Acetyl-L-serine) 0.009728 ± 0.000993 M, Ki(O-Acetyl-L-serine) 0.03808 ± 0.01254 M, concentration(Hydrogen sulfide) 0.003 M
Thermus thermophilus: cysteine synthase (EC 2.5.1.47), TTHA0347 (Q5SLE6). Source: Cysteine synthase of an extremely thermophilic bacterium, Thermus thermophilus HB8 (PMID 12005048).
  - forward direction; cofactor Pyrodoxal 5'-phosphate; pH 7.8, 50 °C; concentration(Pyrodoxal 5'-phosphate) 0.0002 M, Vmax 0.00725 mol s^-1 g^-1, concentration(Hydrogen sulfide) 0 to 0.001 M, Km(Hydrogen sulfide) 5e-05 M, concentration(unknown compound) 1e-07 to 2.333e-07 katal l^-1, concentration(O-Acetyl-L-serine) 0.02 M
  - forward direction; cofactor Pyrodoxal 5'-phosphate; pH 7.8, 50 °C; concentration(Hydrogen sulfide) 0.001 M, concentration(O-Acetyl-L-serine) 0 to 0.02 M, Km(O-Acetyl-L-serine) 0.0048 M, Vmax 0.00725 mol s^-1 g^-1, concentration(unknown compound) 1e-07 to 2.333e-07 katal l^-1, concentration(Pyrodoxal 5'-phosphate) 0.0002 M
  - forward direction; cofactor Pyrodoxal 5'-phosphate; pH 6, 50 °C; Km(Pyrodoxal 5'-phosphate) 8e-06 M, concentration(Hydrogen sulfide) 0.001 M, concentration(Pyrodoxal 5'-phosphate) 0 to 0.0002 M, concentration(O-Acetyl-L-serine) 0.02 M, Vmax 0.00725 mol s^-1 g^-1, concentration(unknown compound) 1e-07 to 2.333e-07 katal l^-1
  - forward direction; cofactor Pyrodoxal 5'-phosphate; pH 7, 50 °C; Km(Pyrodoxal 5'-phosphate) 1.2e-05 M, concentration(Pyrodoxal 5'-phosphate) 0 to 0.0002 M, Vmax 0.00725 mol s^-1 g^-1, concentration(unknown compound) 1e-07 to 2.333e-07 katal l^-1, concentration(Hydrogen sulfide) 0.001 M, concentration(O-Acetyl-L-serine) 0.02 M
  - forward direction; cofactor Pyrodoxal 5'-phosphate; pH 8, 50 °C; concentration(Hydrogen sulfide) 0.001 M, Vmax 0.00725 mol s^-1 g^-1, concentration(Pyrodoxal 5'-phosphate) 0 to 0.0002 M, concentration(unknown compound) 1e-07 to 2.333e-07 katal l^-1, Km(Pyrodoxal 5'-phosphate) 2.9e-05 M, concentration(O-Acetyl-L-serine) 0.02 M
  - forward direction; cofactor Pyrodoxal 5'-phosphate; pH 9, 50 °C; Vmax 0.00725 mol s^-1 g^-1, concentration(Hydrogen sulfide) 0.001 M, Km(Pyrodoxal 5'-phosphate) 0.000142 M, concentration(Pyrodoxal 5'-phosphate) 0 to 0.0002 M, concentration(unknown compound) 1e-07 to 2.333e-07 katal l^-1, concentration(O-Acetyl-L-serine) 0.02 M

Reaction: Hydrogen sulfide + O-Acetyl-L-serine <-> L-Cysteine + Acetate (SABIO-RK)